rhamnose rhamnose phenol phthiocerol dimycocerosate (Mtb) (cpd16033) in ModelSEED biochemistry

formula C111H208O14, charge 0, mass 1764.0

BiGG rrppdima

Formed in:
- dTDP-rhamnose + rhamnose phenol phthiocerol dimycocerosate (Mtb) <=> H+ + dTDP + rhamnose rhamnose phenol phthiocerol dimycocerosate (Mtb) (rxn10760)
Consumed in:
- GDP-L-fucose + rhamnose rhamnose phenol phthiocerol dimycocerosate (Mtb) <=> GDP + H+ + fucose rhamnose rhamnose phenol phthiocerol dimycocerosate (Mtb) (rxn10727)